Organism: Homo sapiens

Ligands in cell-cell communication lists:
1. FST (Follistatin): listed by OmniPath ligrecextra; inhibition

Receptor: INHA+INHBA